rutin degradation (plants)

Source: MetaCyc pathway diagram

Identifier: PWY-7134

Processes:
1. rutin + H2O => quercetin-3-glucoside + H+ + β-L-rhamnopyranose
2. quercetin-3-glucoside + H2O => D-glucopyranose + quercetin
   catalysed by: flavonol-3-O-glycosidase (inhibited by Cu2+)
3. rutin + H2O => rutinose + H+ + quercetin
   catalysed by: flavonol-3-O-glycosidase (inhibited by Cu2+); rutin hydrolase (inhibited by copper sulfate); flavonol 3-O-β-heterodisaccharide glucosidase; rutinase [extracellular region] (inhibited by quinidine [extracellular region], silver nitrate [extracellular region], dimethylamine [extracellular region], pyridine [extracellular region], formaldehyde [extracellular region], Al3+ [extracellular region], Hg2+ [extracellular region], iodate [extracellular region])
